Left side:
- 4-hydroxyeicosasphinganine 1-phosphate [C20 phytosphingosine 1-phosphate(1−)]: CHEBI:64884; formula C20H43NO6P, charge -1; SMILES CCCCCCCCCCCCCCCC[C@@H](O)[C@@H](O)[C@@H]([NH3+])COP(=O)([O-])[O-]
Right side:
- 2-hydroxyoctadecanal: CHEBI:65084; formula C18H36O2, charge 0; SMILES CCCCCCCCCCCCCCCCC(O)C=O
- phosphoethanolamine [O-phosphonatoethanaminium(1−)]: CHEBI:58190; formula C2H7NO4P, charge -1; SMILES [NH3+]CCOP(=O)([O-])[O-]
Reaction SMILES (left to right): CCCCCCCCCCCCCCCC[C@@H](O)[C@@H](O)[C@@H]([NH3+])COP(=O)([O-])[O-]>>[H]C(=O)C(O)CCCCCCCCCCCCCCCC.[NH3+]CCOP(=O)([O-])[O-]
Status: approved, chemically balanced.

These participants make up RHEA:33715: 4-hydroxyeicosasphinganine 1-phosphate = 2-hydroxyoctadecanal + phosphoethanolamine
Specific form of: a sphingoid 1-phosphate = a fatty aldehyde + phosphoethanolamine (RHEA:39999)
